Curated chemical-gene interactions, Comparative Toxicogenomics Database
Organism: Sus scrofa

The compound results in increased expression of protein:
- SQSTM1 (PMID 30287338)

Interactions in context:
- the compound promotes the reaction [ochratoxin A results in increased cleavage of CASP3 protein] (PMID 30287338)
- the compound inhibits the reaction [CPG-oligonucleotide results in increased expression of HSP70 protein] (PMID 17727805)
- the compound inhibits the reaction [CPG-oligonucleotide results in increased expression of HSPD1 protein] (PMID 17727805)
- the compound inhibits the reaction [SZU-101 results in increased expression of IFIT1 mRNA] (PMID 27079946)
- the compound inhibits the reaction [SZU-101 results in increased expression of IFNB1 mRNA] (PMID 27079946)
- the compound inhibits the reaction [SZU-101 results in increased expression of IFNG mRNA] (PMID 27079946)
- the compound inhibits the reaction [SZU-101 results in increased expression of IL12B mRNA] (PMID 27079946)
- the compound inhibits the reaction [SZU-101 results in increased expression of IL1B mRNA] (PMID 27079946)
- the compound inhibits the reaction [SZU-101 results in increased expression of IL6 mRNA] (PMID 27079946)
- the compound inhibits the reaction [SZU-101 results in increased expression of IRF7 mRNA] (PMID 27079946)
- the compound inhibits the reaction [SZU-101 results in increased expression of ISG15 mRNA] (PMID 27079946)
- the compound promotes the reaction [ochratoxin A results in increased cleavage of PARP1 protein] (PMID 30287338)
- the compound inhibits the reaction [SZU-101 results in increased expression of RELA protein] (PMID 27079946)
- the compound inhibits the reaction [ochratoxin A results in decreased expression of SQSTM1 protein] (PMID 30287338)
- the compound affects the localization of and results in decreased activity of TLR7 protein (PMID 27079946)

Effects on cell and tissue processes:
- the compound promotes the reaction [ochratoxin A results in increased apoptotic process], in Kidney, Cell Line, Transformed (PMID 30287338)
- the compound results in increased apoptotic process, in Hippocampus, Neurons, Cells, Cultured (PMID 32229166)
- deoxynivalenol promotes the reaction [the compound results in increased apoptotic process], in Hippocampus, Neurons, Cells, Cultured (PMID 32229166)
- the compound promotes the reaction [ochratoxin A results in decreased cell growth], in Kidney, Cell Line, Transformed (PMID 30287338)
- [the compound co-treated with deoxynivalenol] results in decreased cellular metabolic process, in Hippocampus, Neurons, Cells, Cultured (PMID 32229166)
- the compound results in decreased cellular metabolic process, in Hippocampus, Neurons, Cells, Cultured (PMID 32229166)
- the compound results in increased esculetin biosynthetic process, in Testis, Sertoli Cells, Cell Line (PMID 39278285)
- the compound promotes the reaction [ochratoxin A results in increased lactate dehydrogenase activity], in Kidney, Cell Line, Transformed (PMID 30287338)
- the compound inhibits the reaction [SZU-101 results in increased positive regulation of NF-kappaB transcription factor activity], in Macrophages, Alveolar, Cells, Cultured (PMID 27079946)
- the compound inhibits the reaction [SZU-101 results in decreased RNA-templated viral transcription], in Macrophages, Alveolar, Cells, Cultured (PMID 27079946)
- the compound inhibits the reaction [SZU-101 results in increased suppression of viral release by host], in Macrophages, Alveolar, Cells, Cultured (PMID 27079946)

Compound: Chloroquine (MeSH D002738)
